MNXR155016: Cholic acid 3-sulfate ABC bile acid transporter

Reaction: Cholic acid 3-sulfate [side 1] + H(+) [side 2] + ADP [side 2] + phosphate [side 2] = Cholic acid 3-sulfate [side 2] + ATP [side 2] + H2O [side 2]
Mass and charge balanced. Transport between compartments.
Compounds:
- Cholic acid 3-sulfate (MNXM1092639; biggM:ca3s)
- H(+) (MNXM1; mnx:PROTON), H, charge 1, SMILES [H+]
- ADP (MNXM40333; chebi:456216), C10H12N5O10P2, charge -3, SMILES NC1=NC=NC2=C1N=CN2[C@@H]1O[C@H](COP(=O)([O-])OP(=O)([O-])[O-])[C@@H](O)[C@H]1O
- phosphate (MNXM9; chebi:43474), HO4P, charge -2, SMILES [H]OP(=O)([O-])[O-]
- ATP (MNXM3; chebi:30616), C10H12N5O13P3, charge -4, SMILES NC1=NC=NC2=C1N=CN2[C@@H]1O[C@H](COP(=O)([O-])OP(=O)([O-])OP(=O)([O-])[O-])[C@@H](O)[C@H]1O
- H2O (WATER; mnx:WATER), H2O, charge 0, SMILES [H]O[H]

The same reaction in each source database:
- BiGG CA3Sabc (Cholic acid 3-sulfate ABC bile acid transporter): ADP C10H12N5O10P2 [cytosol] + H+ [cytosol] + Phosphate [cytosol] + Cholic acid 3-sulfate [extracellular] = ATP C10H12N5O13P3 [cytosol] + H2O H2O [cytosol] + Cholic acid 3-sulfate [cytosol]
